Organism: Homo sapiens
Source: GPCRdb, subfamily

Members (29):
OR1A1, OR1A2, OR1B1, OR1C1, OR1D2, OR1D4, OR1D5, OR1E1, OR1E2, OR1E3, OR1F1, OR1G1, OR1I1, OR1J1, OR1J2, OR1J4, OR1K1, OR1L1, OR1L3, OR1L4, OR1L6, OR1L8, OR1M1, OR1N1, OR1N2, OR1P1, OR1Q1, OR1S1, OR1S2

Category: Odorant family 1